Organism: Azoarcus olearius

Sub-pathway: L-leucine from 3-methyl-2-oxobutanoate
Step 1 of 4: 2-isopropylmalate synthase, gene leuA (azo3523), UniProt A1KBD3, EC 2.3.3.13
  3-methyl-2-oxobutanoate + acetyl-CoA + H2O = (2S)-2-isopropylmalate + CoA + H(+) [RHEA:21524]
  Cofactors: Mg(2+)
  Location: Cytoplasm
  Function: Catalyzes the condensation of the acetyl group of acetyl-CoA with 3-methyl-2-oxobutanoate (2-ketoisovalerate) to form 3-carboxy-3-hydroxy-4-methylpentanoate (2-isopropylmalate).
  Evidence for the pathway: by sequence model
Step 2 of 4: 3-isopropylmalate dehydratase large subunit, gene leuC (azo1039), UniProt A1K4A1, EC 4.2.1.33
  (2R,3S)-3-isopropylmalate = (2S)-2-isopropylmalate [RHEA:32287]
  Cofactors: [4Fe-4S] cluster
  Evidence for the pathway: by sequence model
Step 2 of 4: 3-isopropylmalate dehydratase small subunit, gene leuD (azo1040), UniProt A1K4A2, EC 4.2.1.33
  (2R,3S)-3-isopropylmalate = (2S)-2-isopropylmalate [RHEA:32287]
  Function: Catalyzes the isomerization between 2-isopropylmalate and 3-isopropylmalate, via the formation of 2-isopropylmaleate.
  Evidence for the pathway: by sequence model

Pathway: L-leucine biosynthesis (amino-acid biosynthesis) in Azoarcus olearius.
